Analyzing and engineering of the biosynthetic pathway of mollemycin A for enhancing its production
Analyzing and engineering of the biosynthetic pathway of mollemycin A for enhancing its production. Shixue Jin, et al. Synth Syst Biotechnol. 2024 Sep;9(3):445-452. PMC11007384, F3

Proposed biosynthetic pathway for MOMA. a) The proposed biosynthetic pathway for MOM scaffold assembly line driven by the hybrid PKS/NRPS system. KS stands for ketosynthase, AT for acyltransferase, ACP for acyl carrier protein, DH for dehydratase, KR for ketoreductase, ER for enoylreductase, A for adenylation domain, T for peptidyl carrier protein, C for condensation domain, MT for methyltransferase domain, E for epimerase domain and TE for thioesterase domain. b-h) The proposed pathways for the biosynthesis of building blocks.
